Proteasomes Function in the Cytosol
GO-CAM causal activity model. Organism: Saccharomyces cerevisiae S288C.

Activities:
1. activity of CPX-2262 [PMID 27417138]
   occurs in: cytosol [PMID 27417138]
2. activity of CPX-2262 [PMID 30929903]
   part of: proteasome-mediated ubiquitin-dependent protein catabolic process [PMID 30929903]
3. activity of CPX-2262 [PMID 30929903]
   part of: protein unfolding [PMID 30929903]

Gene products: CPX-2262